ACTC1 (actin, alpha, cardiac muscle 1)
Signalling relations curated in SPIKE. Organism: Homo sapiens.

- Member of: Actin (family)
- Interacts with: CFL1 (IP) [PMID 16713569]; MPC1 (IP) [PMID 16169070]; VCL (IP) [PMID 16189514]; DMD (IP) [PMID 16189514]; EZR (IP) [PMID 16189514]; WAS (IP) [PMID 16189514]; WIPF1 (IP) [PMID 16189514]; LASP1 (IP) [PMID 16189514]; ACTB (IP) [PMID 16189514]; TNNI3K (Y2H) [PMID 12721663]; ACTR2 (IP) [PMID 16189514]; ACTN4 (IP) [PMID 16713569]; GRB2 (Y2H) [PMID 17145710]; TRIM63 (Y2H) [PMID 18157088]; FSCN1 (IP) [PMID 16189514]